Pathway: protein pupylation
Organism: Mycolicibacterium vanbaalenii (strain DSM 7251 / JCM 13017 / BCRC 16820 / KCTC 9966 / NRRL B-24157 / PYR-1) (Mycobacterium vanbaalenii)

Class: Protein modification

Member: Pup--protein ligase, gene pafA (Mvan_3445), UniProt A1TAP0, EC 6.3.1.19
  ATP + [prokaryotic ubiquitin-like protein]-L-glutamate + [protein]-L-lysine = ADP + phosphate + N(6)-([prokaryotic ubiquitin-like protein]-gamma-L-glutamyl)-[protein]-L-lysine.
  Evidence for the pathway: by sequence model
